dhhc-1, Protein DHHC-1 (Caenorhabditis elegans)
===============================================

Lipid-related gene in the LIPID MAPS Proteome Database (LMP008736). Gene ID 181606. UniProt O62144.

Synonyms: CELE_F09B12.2
EC Number: 2.3.1.225 ;
Catalytic Activity: Palmitoyl-CoA + [protein]-L-cysteine = [protein]-S-palmitoyl-L-cysteine + CoA
Catalytic Activity: Palmitoyl-CoA + [protein]-L-cysteine = [protein]-S-palmitoyl-L-cysteine + CoA. {ECO:0000256 RuleBase:RU079119}.
Similarity: Belongs to the DHHC palmitoyltransferase family
Similarity: Belongs to the DHHC palmitoyltransferase family. {ECO:0000256 RuleBase:RU079119}.
Similarity: Contains 1 DHHC-type zinc finger
Similarity: Contains 1 DHHC-type zinc finger. {ECO:0000256 RuleBase:RU079119}.
Similarity: Contains DHHC-type zinc finger
Similarity: Contains DHHC-type zinc finger. {ECO:0000256 SAAS:SAAS00117289}.
GO function: protein-cysteine S-palmitoyltransferase activity (IEA); zinc ion binding (IEA)
GO component: integral component of membrane (IEA)
Domains: Zinc finger, DHHC-type, palmitoyltransferase